PHD2/3 and miR-155 negative-feedback loops are part of the regulatory network of HIF-1A in prolonged hypoxia
MicroRNA-155 Promotes Resolution of Hypoxia-Inducible Factor 1α Activity during Prolonged Hypoxia . Ulrike Bruning, et al. Mol Cell Biol. 2011 Oct;31(19):4087-4096. PMC3187364, Fig. 7

PHD2/3 and miR-155 negative-feedback loops are part of the regulatory network of HIF-1α in prolonged hypoxia. A computational model based on experimental data was generated to estimate the relative contributions of miR-155 and PHD2/3 in determining temporal HIF-1α activity during prolonged periods of hypoxia. (A) Temporal deviation from normal (transient) HIF-1α activity predicted by removal of the PHD2/3 feedback loop, the miR-155 feedback loop, or both feedback loops from the model are shown in red, green, and blue, respectively. (B) Schematic representation of the proposed network of known and predicted negative-feedback loops in the HIF-1a pathway. The “?” indicates currently unidentified direct or indirect negative-feedback mechanism(s). (C) Caco-2 cells were transfected with a vector containing an HRE promoter controlling expression of a secreted form of luciferase derived from Gaussia princeps and cultured under normoxia (21% O2; red) or hypoxia (1% O2; black). The medium was sampled every 3 h, and the HRE-luciferase activity assessed for each time period and normalized to the cell number. Representative traces are shown for HIF activity in arbitrary units (AU).

Possible Homo sapiens genes, matched automatically to the figure's text: EGLN1, TNFAIP3, HIF3A, HIF1A, ARNT2, EPAS1, REL, EGLN3, ARNT
